Organism: Staphylococcus aureus (strain Newman)

Sub-pathway: chorismate from D-erythrose 4-phosphate and phosphoenolpyruvate
Step 2 of 7: 3-dehydroquinate synthase, gene aroB (NWMN_1376), UniProt A6QH16, EC 4.2.3.4
  7-phospho-2-dehydro-3-deoxy-D-arabino-heptonate = 3-dehydroquinate + phosphate [RHEA:21968]
  Cofactors: Co(2+), Zn(2+), NAD(+)
  Location: Cytoplasm
  Function: Catalyzes the conversion of 3-deoxy-D-arabino-heptulosonate 7-phosphate (DAHP) to dehydroquinate (DHQ).
  Evidence for the pathway: by sequence model
Step 3 of 7: 3-dehydroquinate dehydratase, gene aroD (NWMN_0772), UniProt A6QFB2, EC 4.2.1.10
  3-dehydroquinate = 3-dehydroshikimate + H2O [RHEA:21096]
  Function: Involved in the third step of the chorismate pathway, which leads to the biosynthesis of aromatic amino acids. Catalyzes the cis-dehydration of 3-dehydroquinate (DHQ) and introduces the first double bond of the aromatic ring to yield 3-dehydroshikimate.
  Evidence for the pathway: by sequence model
Step 4 of 7: Shikimate dehydrogenase (NADP(+)), gene aroE (NWMN_1498), UniProt A6QHD8, EC 1.1.1.25
  shikimate + NADP(+) = 3-dehydroshikimate + NADPH + H(+) [RHEA:17737]
  Evidence for the pathway: by sequence model
Step 5 of 7: Shikimate kinase, gene aroK (NWMN_1442), UniProt A6QH82, EC 2.7.1.71
  shikimate + ATP = 3-phosphoshikimate + ADP + H(+) [RHEA:13121]
  Cofactors: Mg(2+)
  Location: Cytoplasm
  Function: Catalyzes the specific phosphorylation of the 3-hydroxyl group of shikimic acid using ATP as a cosubstrate.
  Evidence for the pathway: by sequence model
Step 6 of 7: 3-phosphoshikimate 1-carboxyvinyltransferase, gene aroA (NWMN_1375), UniProt A6QH15, EC 2.5.1.19
  3-phosphoshikimate + phosphoenolpyruvate => 5-O-(1-carboxyvinyl)-3-phosphoshikimate + phosphate [RHEA:21256]
  Location: Cytoplasm
  Evidence for the pathway: by sequence model
Step 7 of 7: Chorismate synthase, gene aroC (NWMN_1377), UniProt A6QH17, EC 4.2.3.5
  5-O-(1-carboxyvinyl)-3-phosphoshikimate = chorismate + phosphate [RHEA:21020]
  Cofactors: FMNH2
  Function: Catalyzes the anti-1,4-elimination of the C-3 phosphate and the C-6 proR hydrogen from 5-enolpyruvylshikimate-3-phosphate (EPSP) to yield chorismate, which is the branch point compound that serves as the starting substrate for the three terminal pathways of aromatic amino acid biosynthesis. This reaction introduces a second double bond into the aromatic ring system.
  Evidence for the pathway: by sequence model

Pathway: chorismate biosynthesis (metabolic intermediate biosynthesis) in Staphylococcus aureus (strain Newman).
